il 6 signaling pathway

Organism: Homo sapiens
Source: BioCarta (as imported by the Pathway Interaction Database) il6pathway

Steps (the source gives no order; links and order are inferred where one step's product is used by another):

1. Complex assembly
Equation: 2 IL-6 (IL6) [extracellular region] + IL-6R-alpha/IL-6R-alpha/GP130/GP130 => IL-6/IL-6/IL-6R-alpha/IL-6R-alpha/GP130/GP130
Where:
  IL-6R-alpha/IL-6R-alpha/GP130/GP130 = complex of 2 gp130 (LRPPRC), 2 IL-6R-alpha (IL6R)
  IL-6/IL-6/IL-6R-alpha/IL-6R-alpha/GP130/GP130 = complex of 2 gp130 (LRPPRC), 2 IL-6R-alpha (IL6R), 2 IL-6 (IL6)
Followed by: step 2

2. Complex assembly
Equation: IL-6/IL-6/IL-6R-alpha/IL-6R-alpha/GP130/GP130 + JAKs => IL-6/IL-6/IL-6R-alpha/IL-6R-alpha/GP130/GP130/JAKS
Where:
  JAKs = any of JAK2, JAK1, JAK3
  IL-6/IL-6/IL-6R-alpha/IL-6R-alpha/GP130/GP130/JAKS = complex of 2 gp130 (LRPPRC), JAKs, 2 IL-6R-alpha (IL6R), 2 IL-6 (IL6)
Followed by: step 8, step 10, step 3

3.
Equation: STAT3 => STAT3 {active}
Catalysed by: IL-6/IL-6/IL-6R-alpha/IL-6R-alpha/GP130/GP130/JAKS
Followed by: step 4

4. Complex assembly
Equation: 2 STAT3 {active} => STAT3/STAT3 {active} [cytoplasm]
Where:
  STAT3/STAT3 {active} = complex of 2 STAT3 {active}
Followed by: step 5

5. Transport
Equation: STAT3/STAT3 {active} [cytoplasm] => STAT3/STAT3 {active} [nucleus]
Followed by: step 6

6. Complex assembly
Equation: 2 STAT3/STAT3 {active} => STAT3/STAT3/STAT3/STAT3 {active}
Compartment: nucleus
Where:
  STAT3/STAT3/STAT3/STAT3 {active} = complex of 4 STAT3
Followed by: step 7

7. Gene expression
Activated by: STAT3/STAT3/STAT3/STAT3 {active} [nucleus]

8.
Equation: SHC/GRB2/SOS-1 => SHC/GRB2/SOS-1 {active}
Catalysed by: IL-6/IL-6/IL-6R-alpha/IL-6R-alpha/GP130/GP130/JAKS
Where:
  SHC/GRB2/SOS-1 = complex of GRB2, SHC (SHC1), Sos1
  SHC/GRB2/SOS-1 {active} = complex of GRB2, SHC (SHC1), Sos1
Followed by: step 9

9.
Equation: RAS (HRAS) + guanosine 5`-triphosphate => RAS (HRAS) {active} + nucleoside diphosphate
Catalysed by: SHC/GRB2/SOS-1 {active}

10.
Equation: SHP-2/GRB2/SOS-1 => SHP-2/GRB2/SOS-1 {active}
Catalysed by: IL-6/IL-6/IL-6R-alpha/IL-6R-alpha/GP130/GP130/JAKS
Where:
  SHP-2/GRB2/SOS-1 = complex of GRB2, SHP-2 (PTPN11), Sos1
  SHP-2/GRB2/SOS-1 {active} = complex of GRB2, Sos1, SHP-2 (PTPN11)
Followed by: step 11

11.
Equation: RAS (HRAS) + guanosine 5`-triphosphate => RAS (HRAS) {active} + nucleoside diphosphate
Catalysed by: SHP-2/GRB2/SOS-1 {active}

12. Complex assembly
Equation: 2 NF-IL-6 (CEBPB) => NF-IL-6/NF-IL-6
Compartment: nucleus
Where:
  NF-IL-6/NF-IL-6 = complex of 2 NF-IL-6 (CEBPB)
Followed by: step 13

13. Gene expression
Activated by: NF-IL-6/NF-IL-6 [nucleus]

Members (13): CEBPB, GRB2, HRAS, IL6, IL6R, JAK1, JAK2, JAK3, LRPPRC, PTPN11, SHC1, SOS1, STAT3